WAY 200070
Mus musculus, Comparative Toxicogenomics Database, MeSH C502077

Effects on cell and tissue processes:
- ESR1 protein affects the reaction [WAY 200070 results in increased cell population proliferation], in Insulin-Secreting Cells, Cells, Cultured (PMID 32805339)
- WAY 200070 results in increased cell population proliferation, in Insulin-Secreting Cells, Cells, Cultured (PMID 32805339)
